Organism: Shigella boydii serotype 18 (strain CDC 3083-94 / BS512)

Sub-pathway: XMP from xanthine
Step 1 of 1: Xanthine-guanine phosphoribosyltransferase, gene gpt (SbBS512_E0235), UniProt B2U3S9, EC 2.4.2.-, 2.4.2.22
  guanine + 5-phospho-alpha-D-ribose 1-diphosphate => GMP + diphosphate [RHEA:25424]
  xanthine + 5-phospho-alpha-D-ribose 1-diphosphate => XMP + diphosphate [RHEA:10800]
  hypoxanthine + 5-phospho-alpha-D-ribose 1-diphosphate => IMP + diphosphate [RHEA:17973]
  Cofactors: Mg(2+)
  Location: Cell inner membrane; Peripheral membrane protein
  Evidence for the pathway: by sequence model

Pathway: XMP biosynthesis via salvage pathway (purine metabolism) in Shigella boydii serotype 18 (strain CDC 3083-94 / BS512).
